MNXR166284: trans-2-decenoyl-[acyl-carrier-protein] isomerase

Reaction: (2E)-decenoyl-[ACP] (MNXM1091250) = (3Z)-decenoyl-[ACP] (MNXM1091338)
Not balanced or not checked.
Compounds:
- (2E)-decenoyl-[ACP] (MNXM1091250; rheaG:9639)
- (3Z)-decenoyl-[ACP] (MNXM1091338; rheaG:9927)
EC numbers: 5.3.3.14 (trans-2-decenoyl-[acyl-carrier-protein] isomerase)

The same reaction in each source database:
- Rhea 23568: (2E)-decenoyl-[ACP] = (3Z)-decenoyl-[ACP]
